Immunoendocrine Dysregulation during Gestational Diabetes Mellitus: The Central Role of the Placenta
Immunoendocrine Dysregulation during Gestational Diabetes Mellitus: The Central Role of the Placenta. Andrea Olmos-Ortiz, et al. Int J Mol Sci. 2021 Aug;22(15):8087. PMC8348825, F2

Role of placenta in the immunoendocrine dysregulations occurring in gestational diabetes mellitus. Hyperglycemia during pregnancy compromises the correct physiology of diverse organs, and particularly the placenta. Pregestational obesity is characterized by an excessive TG accumulation and changes in IR expression and signaling in adipose tissue, as well as in skeletal muscle cells. These changes in insulin-dependent tissues lead to insulin resistance. Then, adipose tissue secretes high levels of leptin and inhibits those of adiponectin. Leptin activation of JaK-2/STAT 3/5 pathway results in increased cytokine production contributing to peripheral metainflammation. Due to insulin resistance and altered IR signaling, women suffer chronic hyperglycemia. Clinical and biomedical studies indicate there is a positive regulatory loop between hyperglycemia and metainflammation, in which hyperglycemia induces placental and peripheral synthesis of pro-inflammatory cytokines, chemokines, and adipokines. Metainflammation also alters GLUT and IR expression which worsen hyperglycemia status. The synthesis of placental hormones is altered by hyperglycemia. Deficient synthesis of PRL and calcitriol (the active form of vitamin D) has been reported in GDM placentae, whereas hPL synthesis is increased. These placental hormonal changes, and probably estrogens and progestins, compromise pancreatic gene expression of GLUT2, glucokinase, insulin, survivin, cyclin D2, and Bcl6; all these genes are related to b-cells proliferation and survival. Because of reduced b-cells expansion, hyperglycemia worsens. Additionally, deficient synthesis of calcitriol abates placental expression of antimicrobial peptides related to innate defense, increasing mother and fetus vulnerability to infections in the perinatal period. Another endocrine dysregulation is derived from IGF-I overactivation in the placenta, which explains increased placental growth and glucose uptake. The establishment of a chronic inflammatory milieu in the placenta results in: (i) Increased production of pro-inflammatory cytokines, chemokines, and adipokines; (ii) Increased placental infiltration of M1 macrophages, cytotoxic neutrophils, and T cells; (iii) Deregulated production of pro-angiogenic and anti-angiogenic factors; and (iv) Increased lipid peroxidation and synthesis of ROS precursors. Even if angiogenesis is induced, vessels in the placenta are thickened and immature. Overall, altered vessels formation, hyperglycemia, and oxidative stress induce endothelial dysfunction. Furthermore, the serum inflammatory profile is evidenced by high levels of pro-inflammatory cytokines, chemokines, and adipokines as well as a higher presence of cytotoxic monocytes, neutrophils, and T cells. Hyperglycemia and over-activation of IGF-I signaling results in increased fetal growth which may contribute to macrosomia. Finally, hyperglycemia and oxidative stress produce pancreatic overstress in the fetus, causing an increased risk for T2DM development later in life. Experimental and clinical evidence indicates that GDM fetuses present a marked neural pro-oxidative environment which may lead to neural, motor and behavior disturbances. AMPs: antimicrobial peptides; GDM: Gestational diabetes mellitus; GLUT: Glucose transporter; hPL: human placental lactogen; IGF-I: Insulin-like Growth Factor 1; IR: Insulin receptor; N: Neutrophils; PRL: Prolactin; ROS: Reactive oxygen species; T: T lymphocytes; T2DM: type 2 Diabetes mellitus; TG: triglycerides; VD: vitamin D.

Candidate Homo sapiens genes, from OCR of the figure and alias matching: TG, BCL6, PRL
Candidate Mus musculus genes, from OCR of the figure and alias matching: Tg, Bcl6, Prl
